Enzyme: pyruvate synthase (flavodoxin)
EC 1.2.8.1
Also called: pyruvate oxidoreductase (ambiguous); pyruvate synthetase (ambiguous); pyruvate:flavodoxin oxidoreductase; pyruvic-flavodoxin oxidoreductase

Reactions in KEGG:
Pyruvate + CoA + Oxidized flavodoxin <=> Acetyl-CoA + CO2 + Reduced flavodoxin (R10866)

Orthologs:
pyruvate-ferredoxin/flavodoxin oxidoreductase (por, nifJ, K03737): E. coli ydbK
pyruvate synthase (flavodoxin) subunit C (porC, K28728)
pyruvate synthase (flavodoxin) subunit B (porB, K28727)
pyruvate synthase (flavodoxin) subunit D (porD, K28729)
pyruvate synthase (flavodoxin) subunit A (porA, K28726)
